ModelSEED biochemistry: compounds

C04051 (cpd16736): formula C4H6N4O, charge 0, mass 126.0; BiGG C04051; reaction: PPi + AICAR <=> PRPP + C04051 (rxn12778)
Peptidoglycan subunit of P.putida KT2440 (cpd16743): formula C40H62N8O21, charge -2, mass 990.0; BiGG peptido_kt; reaction: Undecaprenyl-diphospho-N-acetylmuramoyl--N-acetylglucosamine-L-ala-D-glu-meso-2-6-diaminopimeloyl-D-ala-D-ala <=> H+ + Bactoprenyl diphosphate + Peptidoglycan subunit of P.putida KT2440 (rxn12751)
C12:1-Medium-chain length Polyhydroxyalkanoate. (cpd16746): formula C12H20O2R, charge 0, mass 197.0; BiGG C121mclPHA; reaction: CoA + C12:1-Medium-chain length Polyhydroxyalkanoate. <=> Medium-chain length Polyhydroxyalkanoate growing. + (R)-Hydroxydodecanoyl-5-en-CoA (rxn12761)
C14:0-Medium-chain length Polyhydroxyalkanoate. (cpd16747): formula C14H26O2R, charge 0, mass 227.0; BiGG C140mclPHA; reaction: CoA + C14:0-Medium-chain length Polyhydroxyalkanoate. <=> Medium-chain length Polyhydroxyalkanoate growing. + (R)-3-hydroxytetradecanoyl-coa (rxn12762)
C14:1-Medium-chain length Polyhydroxyalkanoate. (cpd16748): formula C14H24O2R, charge 0, mass 225.0; BiGG C141mclPHA; reaction: CoA + C14:1-Medium-chain length Polyhydroxyalkanoate. <=> Medium-chain length Polyhydroxyalkanoate growing. + (R)-3-hydroxy-cis-myristol-7-eoyl-CoA (rxn12763)
Medium-chain length Polyhydroxyalkanoate (Total) (cpd16751): formula C36H64O8R4, charge 0, mass 628.0; BiGG mclPHA; reaction: C10:0-Medium-chain length Polyhydroxyalkanoate. + C12:0-Medium-chain length Polyhydroxyalkanoate. + C6:0-Medium-chain length Polyhydroxyalkanoate + C8:0-Medium-chain length Polyhydroxyalkanoate. <=> Medium-chain length Polyhydroxyalkanoate (Total) (rxn12766)
1-phosphatidyl-P-myo-inositol (cpd16761): reaction: 1,2-Diacyl-sn-glycerol + inositol-phosphoryl-P-ceramide <=> Ceramide II + 1-phosphatidyl-P-myo-inositol (rxn13016)
D-tagatofuranose-1,6-bisphosphate (cpd16800): reaction: ATP + D-tagatofuranose-6-phosphate <=> ADP + D-tagatofuranose-1,6-bisphosphate (rxn13045)
D-tagatofuranose-6-phosphate (cpd16801): reaction: ATP + D-tagatofuranose-6-phosphate <=> ADP + D-tagatofuranose-1,6-bisphosphate (rxn13045)
octadecanoyl-9-ene-acid (cpd16823): reaction: octadecanoyl-9-ene-acid [outside] <=> Oleate [inside] (rxn13133)
p-methylolphenol (cpd16826): BiGG 4hba; reaction: L-Tyrosine + L-Cysteine + 1-Deoxy-D-xylulose <=> CO2 + 4-Methyl-5--2-hydroxyethyl-thiazole + p-methylolphenol (rxn13148)
R-3-hydroxylhe-3-Keto-C22-CoA (cpd16827): reaction: NADPH + R-3-hydroxylhe-3-Keto-C22-CoA <=> NADP + 3-hydroxy-C22-CoA (rxn12935)
trans-2-decaenoyl-CoA (cpd16842): reaction: H2O + trans-2-decaenoyl-CoA <=> 3-hydroxydecanoyl-CoA (rxn12961)
trans-2-dodecaenoyl-CoA (cpd16843): reaction: H2O + trans-2-dodecaenoyl-CoA <=> 3-hydroxylauroyl-CoA (rxn12960)
trans-delta2-decaenoyl-CoA (cpd16849): reaction: O2 + 2 H+ + Decanoyl-CoA <=> H2O2 + trans-delta2-decaenoyl-CoA (rxn13066)
trans-delta2-dodecaenoyl-CoA (cpd16850): reaction: O2 + 2 H+ + Lauroyl-CoA <=> H2O2 + trans-delta2-dodecaenoyl-CoA (rxn13065)
3-isopropylmalate-methyl-ester (cpd16875): formula C8H13O5, charge -1; BiGG 3ipmmest; reaction: S-Adenosyl-L-methionine + 3-Isopropylmalate <=> S-Adenosyl-homocysteine + 3-isopropylmalate-methyl-ester (rxn13200)
E-3-carboxyl-2-pentenedioate 5-methyl ester (cpd16879): formula C7H6O6, charge -2; BiGG acon5m; reaction: S-Adenosyl-L-methionine + trans-Aconitate <=> S-Adenosyl-homocysteine + E-3-carboxyl-2-pentenedioate 5-methyl ester (rxn13218)
ergosterol 3-beta-D-glucoside (cpd16881): formula C34H54O6, charge 0; BiGG ergst3glc; reaction: UDP-glucose + Ergosterol <=> UDP + H+ + ergosterol 3-beta-D-glucoside (rxn13260)
alpha-meroacyl-3-mycolate-ppm (cpd16904): formula C90H172O14P2, charge -2, mass 1538.0; reaction: H+ + alpha-meroacyl-3-mycolate + Polyprenyl-mannose <=> H2O + alpha-meroacyl-3-mycolate-ppm (rxn13522)
keto-meroacid-2-mycolate-ppm (cpd16952): formula C95H182O15P2, charge -2, mass 1624.0; reaction: H+ + keto-meroacid-2-mycolate + Polyprenyl-mannose <=> H2O + keto-meroacid-2-mycolate-ppm (rxn13529)
keto-meroacid-3-mycolate-ppm (cpd16954): formula C94H180O15P2, charge -2, mass 1610.0; reaction: H+ + keto-meroacid-3-mycolate + Polyprenyl-mannose <=> H2O + keto-meroacid-3-mycolate-ppm (rxn13521)
methoxy-meroacid-2-mycolate-ppm (cpd16962): formula C96H186O15P2, charge -2, mass 1640.0; reaction: H+ + methoxy-meroacid-2-mycolate + Polyprenyl-mannose <=> H2O + methoxy-meroacid-2-mycolate-ppm (rxn13525)
methoxy-meroacid-3-mycolate-ppm (cpd16964): formula C95H184O15P2, charge -2, mass 1626.0; reaction: H+ + methoxy-meroacid-3-mycolate + Polyprenyl-mannose <=> H2O + methoxy-meroacid-3-mycolate-ppm (rxn13526)
peptidoglycan-subunit--for-Mycobacterium-tuberculosis-TB1 (cpd16971): formula C39H64N8O19, charge -2, mass 948.0; BiGG peptido_TB1; reaction: Undecaprenyl-diphospho-N-acetylmuramoyl-(N-acetylglucosamine)-L-alanyl-D-glutamyl-L-lysyl-D-alanyl-D-alanine <=> Bactoprenyl diphosphate + peptidoglycan-subunit--for-Mycobacterium-tuberculosis-TB1 (rxn13531)
peptidoglycan-subunit--for-Mycobacterium-tuberculosis-TB2 (cpd16972): formula C39H64N8O19, charge -2, mass 948.0; BiGG peptido_TB2; reaction: Undecaprenyl-diphospho-N-acetylmuramoyl-(N-acetylglucosamine)-L-alanyl-gamma-D-glutamyl-L-lysyl-D-alanyl-D-alanine <=> Bactoprenyl diphosphate + peptidoglycan-subunit--for-Mycobacterium-tuberculosis-TB2 (rxn13532)
(6R)-6-(L-erythro-1,2-Dihydroxypropyl)-5,6,7,8-tetrahydro-4a-hydroypterin (cpd17001): formula C9H14N4O3, charge 0, mass 226.0; reaction: (6R)-6-(L-erythro-1,2-Dihydroxypropyl)-5,6,7,8-tetrahydro-4a-hydroypterin <=> H2O + Dihydrobiopterin (rxn13714)
5-Deoxy-D-ribose (cpd17002): formula C5H10O4, charge 0, mass 134.0; BiGG 5drib; reaction: H2O + 5'-Deoxyadenosine <=> Adenine + 5-Deoxy-D-ribose (rxn13649)
DNA, Shewanella oneidensis MR-1 (cpd17006): formula C977H1127N373O600P100, charge 0, mass 30773.0; reaction: 100 H2O + 100 ATP + 27 dATP + 23 dGTP + 23 dCTP + 27 TTP <=> 100 ADP + 100 Phosphate + 100 PPi + 100 H+ + DNA, Shewanella oneidensis MR-1 (rxn13694)
lps (S. oneidensis MR-1) (cpd17025): formula C135H241N4O63P4, charge 0, mass 3049.0; reaction: ATP + 3 UDP-galactose + UDP-N-acetyl-D-galactosamine + ADP-D-glycero-D-manno-heptose + Kdo8N-lipid (A) <=> 2 ADP + 3 UDP + 6 H+ + UMP + lps (S. oneidensis MR-1) (rxn13721)
Peptidoglycan subunit crosslinked (cpd17032): formula C37H55N7O19, charge 0, mass 901.0; reaction: PeptidoglycansubunitofEscherichiacoli <=> D-Alanine + Peptidoglycan subunit crosslinked (rxn13737)
protein for shewanella MR-1 (aerobic growth) (cpd17033): formula C47395H74290N13364O15024S364, charge 0, mass 1082160.0; reaction: 19974 H2O + 19944 GTP + 1083 L-Alanyl-tRNA + 777 L-Leucyl-tRNA + 449 L-Arginyl-tRNA + 524 Gln-tRNA(Gln) + 934 Glycyl-tRNA(Gly) + 257 L-Methionyl-tRNA + 598 L-Seryl-tRNA(Ser) + 596 L-Valyl-tRNA(Val) + 436 L-Prolyl-tRNA(Pro) + 253 L-Tyrosyl-tRNA(Tyr) + 660 L-Aspartyl-tRNA(Asp) + 612 L-Glutamyl-tRNA-Glu + 177 L-Histidyl-tRNA(His) + 566 L-Threonyl-tRNA(Thr) + 107 L-Cysteinyl-tRNA(Cys) + 506 L-Isoleucyl-tRNA(Ile) + 507 Asn-tRNA(Asn) + 330 L-Phenylalanyl-tRNA(Phe) + 125 L-Tryptophanyl-tRNA(Trp) + 505 L-Lysine-tRNA (Lys) <=> 19944 Phosphate + 19944 GDP + 28346 H+ + 253 tRNA(Tyr) + 1083 tRNA(Ala) + 449 tRNA(Arg) + 507 tRNA(Asn) + 660 tRNA(Asp) + 107 tRNA(Cys) + 524 tRNA(Gln) + 612 tRNA-Glu + 934 tRNA(Gly) + 177 tRNA(His) + 506 tRNA(Ile) + 777 tRNA(Leu) + 505 tRNA(Lys) + 257 tRNA(Met) + 330 tRNA(Phe) + 436 tRNA(Pro) + 598 tRNA(Ser) + 566 tRNA(Thr) + 125 tRNA(Trp) + 596 tRNA(Val) + protein for shewanella MR-1 (aerobic growth) (rxn13742)
RNA, Shewanella oneidensis MR-1 (cpd17035): formula C950H1073N373O700P100, charge 0, mass 31995.0; reaction: 100 H2O + 127 ATP + 23 GTP + 23 CTP + 27 UTP <=> 100 ADP + 100 Phosphate + 100 PPi + 100 H+ + RNA, Shewanella oneidensis MR-1 (rxn13743)
Unknown Product (cpd17036): formula C8H10N2O6, charge 0, mass 230.0; reaction: Riboflavin <=> Dimethylbenzimidazole + Unknown Product (rxn13731)
Protein biosynthesis (cpd17041): reaction: (nothing) <=> Protein biosynthesis (rxn13782)
DNA replication (cpd17042): reaction: (nothing) <=> DNA replication (rxn13783)
RNA transcription (cpd17043): reaction: (nothing) <=> RNA transcription (rxn13784)
1-hydroxyphenazine (cpd17044): formula C12H8N2O, charge 0; SMILES Oc1cccc2nc3ccccc3nc12; InChIKey SVRNCBGWUMMBQB-UHFFFAOYSA-N; synonyms 1-phenazinol; alphaalpha-hydroxyphenazine; hemipyocyanin; hemipyocyanine; phenazin-1-ol; phenazine, 1-hydroxy-; pyoxanthose; MetaCyc CPD-18561, PYOCYANINE-RED; ChEBI 62216; reaction: NADH + O2 + 2 H+ + phenazine-1-carboxylic acid => H2O + NAD + CO2 + 1-hydroxyphenazine (rxn13787)
S-2-hydroxymyristoyl-[acyl-carrier protein] (cpd17047): formula C14H27O2X, charge 0; reaction: 0.5 O2 + Myristoyl-ACP <=> S-2-hydroxymyristoyl-[acyl-carrier protein] (rxn13793)
2-oxo-3-p-tolylpropanate (cpd17048): formula C9H7O3, charge 0; reaction: L-Phenylalanine + 4-methylthio 2-oxobutyrate <=> L-Methionine + 2-oxo-3-p-tolylpropanate (rxn13915)
4-carbamoyl-2-oxobutanate (cpd17052): formula C5H6NO4, charge 0; reaction: L-Glutamine + 4-methylthio 2-oxobutyrate <=> L-Methionine + 4-carbamoyl-2-oxobutanate (rxn13917)
Pseudomonas aeruginosa KDO2-lipidA (cpd17054): formula C96H168N2O39P2, charge 0; reaction: CMP-KDO + Pseudomonas aeruginosa KDO-lipidA <=> CMP + H+ + Pseudomonas aeruginosa KDO2-lipidA (rxn13879)
Pseudomonas aeruginosa B-band lipopolysaccharide (cpd17057): formula C182H322N9O116P7, charge 0; reaction: Pseudomonas aeruginosa LPS core+KDO2-lipidA + Man(2NAc3N)(3,-CH3C=NH)A-(beta1,4)-Man(2NAc3NAc)A-(beta1,3)-Fuc2NAc-PP-Undecaprenyl <=> Bactoprenyl diphosphate + Pseudomonas aeruginosa B-band lipopolysaccharide (rxn13877)
Pseudomonas aeruginosa LPS core precursor 1+KDO2-lipidA (cpd17058): formula C103H181N2O45P2, charge 0; synonyms Pseudomonas aeruginosa LPS core precursor 1 + KDO2-lipidA
Pseudomonas aeruginosa LPS core precursor 2+KDO2-lipidA (cpd17059): formula C110H194N2O51P2, charge 0; synonyms Pseudomonas aeruginosa LPS core precursor 2 + KDO2-lipidA; reaction: UDP-galactose + Pseudomonas aeruginosa LPS core precursor 2+KDO2-lipidA <=> UDP + Pseudomonas aeruginosa LPS core precursor 3+KDO2-lipidA (rxn13866)
3-(4-hydroxyphenyl)-2-oxopropanoate (cpd17079): formula C9H7O4, charge 0; reaction: L-Tyrosine + 4-methylthio 2-oxobutyrate <=> L-Methionine + 3-(4-hydroxyphenyl)-2-oxopropanoate (rxn13916)
L-rhamnosyl-Lrhamnosyl-3-hydroxydecanoyl-3-hydroxydecanoate (cpd17080): formula C32H58O13, charge 0; reaction: H+ + dTDP-4-oxo-L-rhamnose + L-rhamnosyl-3-hydroxydecanoyl-3-hydroxydecanoate <=> dTDP + L-rhamnosyl-Lrhamnosyl-3-hydroxydecanoyl-3-hydroxydecanoate (rxn13904)
phenazine-1-carboxamide (cpd17084): formula C13H9N3O, charge 0; reaction: H2O + ATP + L-Glutamine + phenazine-1-carboxylic acid <=> PPi + AMP + L-Glutamate + H+ + phenazine-1-carboxamide (rxn13890)
Trans-2,3-didehydroacyl-CoA (C10) (cpd17089): formula C31H48N7O17P3S, charge 0; reaction: NADPH + H+ + trans,trans-2,3,4,5-Tetradehydroacyl-CoA <=> NADP + Trans-2,3-didehydroacyl-CoA (C10) (rxn13908)
Trans-2,3-didehydroacyl-CoA (C8) (cpd17090): formula C29H44N7O17P3S, charge 0; reaction: NADPH + H+ + trans,trans-2,3,4,5-tetradehydroacyl-CoA (C8) <=> NADP + Trans-2,3-didehydroacyl-CoA (C8) (rxn13909)
trans,trans-2,3,4,5-tetradehydroacyl-CoA (C8) (cpd17091): formula C29H42N7O17P3S, charge 0; reaction: NADPH + H+ + trans,trans-2,3,4,5-tetradehydroacyl-CoA (C8) <=> NADP + Trans-2,3-didehydroacyl-CoA (C8) (rxn13909)
semiquinone-8 (cpd17097): formula C49H75O4, charge 0; reaction: NADPH + Q <=> NADP + semiquinone-8 (rxn13898)
Suplatast (cpd17104): formula C16H26NO4S, charge 1; SMILES CCOCC(O)COc1ccc(NC(=O)CC[S+](C)C)cc1; InChIKey DYZJXZOQQRXDLE-UHFFFAOYSA-O; KEGG C12869
Discodermolide (cpd17105): formula C33H55NO8, charge 0; SMILES C=C/C=C\[C@H](C)[C@H](OC(N)=O)[C@@H](C)[C@H](O)[C@@H](C)C/C(C)=C\[C@H](C)[C@@H](O)[C@@H](C)/C=C\[C@@H](O)C[C@@H]1OC(=O)[C@H](C)[C@@H](O)[C@H]1C; InChIKey AADVCYNFEREWOS-OBRABYBLSA-N; KEGG C16746